13(S)-HPOT (cpd02907) in ModelSEED biochemistry

formula C18H29O4, charge -1, mass 309.0; SMILES CC/C=C\C[C@@H](/C=C/C=C\CCCCCCCC(=O)[O-])OO; InChIKey UYQGVDXDXBAABN-FQSPHKRJSA-M

Synonyms: (13S)-hydroperoxy-(9Z,11E,15Z)-octadecatrienoate; (9Z,11E,13S,15Z)-13-hydroperoxyoctadeca-9,11,15-trienoate; (9Z,11E,14Z)-(13S)-13-Hydroperoxyoctadeca-9,11,14-trienoic acid; (9Z,11E,14Z)-(13S)-Hydroperoxyoctadeca-(9,11,14)-trienoate; (9Z,11E,15Z)-(13S)-13-Hydroperoxyoctadeca-9,11,15-trienoic acid; (9Z,11E,15Z)-(13S)-Hydroperoxyoctadeca-9,11,15-trienoate; (9Z,11E,15Z)-(13S)-hydroperoxyoctadeca-9,11,15-trienoate; 13(S)-HpOTre

KEGG C04785; MetaCyc CPD-725; ChEBI 58757

Formed in:
- O2 + Linolenate => 13(S)-HPOT (rxn07659, EC 1.13.11.12)
- 13(S)-HPOT [outside] <=> 13(S)-HPOT [inside] (rxn29354)
- H2O + 13(S)-HOT => 2 GSH + 13(S)-HPOT (rxn59789)
Consumed in:
- 2 H+ + 13(S)-HPOT <=> H2O + 13(S)-EOD (rxn03115, EC 4.2.1.92)
- 13(S)-HPOT => H2O + 12,13(S)-EOT (rxn07653, EC 4.2.1.92)
- 13(S)-HPOT => 3-Hexenal + 12-Oxo-9(Z)-dodecenoic acid (rxn07660, EC 4.2.1.M17, 4.2.1.M19)
- 13(S)-HPOT => H2O + Etherolenic acid (rxn07661)
- NADPH + H+ + 13(S)-HPOT => H2O + NADP + 13(S)-HOT (rxn41984)
- 13(S)-HPOT => H2O + (11Z)-etherolenate (rxn42851, EC 4.2.1.M21)
- 13(S)-HPOT => H2O + (9Z,11E)-12-[(1'Z,3'Z)-hexadienyloxy]-9,11-dodecadienoate (rxn45751)
- 13(S)-HPOT => H2O + (9Z,13S,15Z)-12,13-epoxyoctadeca-9,11,15-trienoate (rxn49667)